MNXR130618: reaction in the MetaNetX namespace

Reaction: methyl alpha-D-glucopyranoside [side 1] = methyl alpha-D-glucopyranoside [side 2]
Mass and charge balanced. Transport between compartments.
Compounds:
- methyl alpha-D-glucopyranoside (MNXM730507; chebi:320061), C7H14O6, charge 0, SMILES CO[C@H]1O[C@H](CO)[C@@H](O)[C@H](O)[C@H]1O

The same reaction in each source database:
- SABIO-RK 11585: alpha-Methyl-D-glucopyranoside [inside] <=> alpha-Methyl-D-glucopyranoside [outside]
